L-aspartate(1-) (Homo sapiens): relations recorded in HumanCyc
The pairs below are inferred automatically from reactions and complexes. Any citations are for those, not for the pair itself.

L-aspartate(1-) is produced from (3S)-3-Azaniumyl-4-[[(1S)-1-carboxylato-2-phenylethyl]amino]-4-oxobutanoate; N-acetyl-L-aspartate(2-) [PMID 8252036]; N-acyl-L-aspartate(2-).
L-aspartate(1-) is used to produce ammonium; iminoaspartate.
L-aspartate(1-) reacts with ammonia; ammonium.